Organism: Nitrosospira multiformis (strain ATCC 25196 / NCIMB 11849 / C 71)

Member: Anhydro-N-acetylmuramic acid kinase, gene anmK (Nmul_A0555), UniProt Q2YBK8, EC 2.7.1.170
  1,6-anhydro-N-acetyl-beta-muramate + ATP + H2O = N-acetyl-D-muramate 6-phosphate + ADP + H(+) [RHEA:24952]
  Function: Catalyzes the specific phosphorylation of 1,6-anhydro-N-acetylmuramic acid (anhMurNAc) with the simultaneous cleavage of the 1,6-anhydro ring, generating MurNAc-6-P. Is required for the utilization of anhMurNAc either imported from the medium or derived from its own cell wall murein, and thus plays a role in cell wall recycling.
  Evidence for the pathway: by sequence model

Pathway: 1,6-anhydro-N-acetylmuramate degradation (amino-sugar metabolism) in Nitrosospira multiformis (strain ATCC 25196 / NCIMB 11849 / C 71).
